INTS6
Organism: Homo sapiens
Identifier: Q9UL03
Protein name: Integrator complex subunit 6

Regulation collected from pathway and interaction resources:
Binding partners, no direction known: INTS3 [HINT, Wang; PMID 23986477, 33434574, 33961781, 34400606, 38570683]; MCM7 [IntAct, Lit-BM-17; PMID 17310990]; SAP18 [SPIKE, Wang; PMID 17353931]

Intercellular roles and location: intracellular, transmembrane